dre-miR-30b
Danio rerio, miRTarBase

Content: experimentally tested microRNA to target interactions; genes are those of the organism named

Repressed targets with strong evidence (1):
- smo (smoothened, frizzled class receptor): GFP reporter assay, Western blot; PMID 23755189
